Organism: Homo sapiens
Source: OmniPath curated transcription factor targets

Targets, with the resources that list them (1):
- JAK2 (Janus kinase 2): SIGNOR; PMID 35440133

Transcription factor: DENR (density regulated re-initiation and release factor)
